# Ezr-Nherf2-Podxl complex
Organism: Rattus norvegicus
Source: CORUM 5.0

Subunits:
1. Ezr
2. Nherf2
3. Podxl